A logical model (Homo sapiens)

- IL1: symbol qual_IL1; KEGG hsa:3552; KEGG hsa:3553; GeneID 3552; GeneID 3553; OMIM:147760; OMIM:147720; Ensembl ENSG00000115008; Ensembl ENSG00000125538. Original Kegg Entry Description for “IL1A, IL-1A, IL1, IL1-ALPHA, IL1F1”: interleukin 1, alpha Description for “IL1B, IL-1, IL1-BETA, IL1F2”: interleukin 1, beta
- IL6: symbol qual_IL6; KEGG hsa:3569; GeneID 3569; OMIM:147620; Ensembl ENSG00000136244; UniProt P05231 IL6; UniProt B4DVM1; UniProt Q75MH2; hgnc HGNC:6018. Original Kegg Entry Description for “IL6, BSF2, HGF, HSF, IFNB2, IL-6”: interleukin 6 (interferon, beta 2)
- IL12: symbol qual_IL12; KEGG hsa:3592; KEGG hsa:3593; GeneID 3592; GeneID 3593; OMIM:161560; OMIM:161561; Ensembl ENSG00000168811; Ensembl ENSG00000113302. Original Kegg Entry Description for “IL12A, CLMF, IL-12A, NFSK, NKSF1, P35”: interleukin 12A (natural killer cell stimulatory factor 1, cytotoxic lymphocyte maturation factor 1, p35) Description for “IL12B, CLMF, CLMF2, IL-12B, NKSF, NKSF2”: interleukin 12B (natural killer cell stimulatory factor 2, cytotoxic lymphocyte maturation factor 2, p40)
- T cell receptor signaling pathway: symbol qual_T_cell_receptor_signaling_pathway; KEGG hsa04660; GO:0050852. Original Kegg Entry T cell receptor signaling pathway - Homo sapiens (human)
- RIG-I-like receptor signaling pathway: symbol qual_RIGIlike_receptor_signaling_pathway; KEGG hsa04622. Original Kegg Entry RIG-I-like receptor signaling pathway - Homo sapiens (human)
- Toll-like receptor signaling pathway: symbol qual_Tolllike_receptor_signaling_pathway; KEGG hsa04620. Original Kegg Entry Toll-like receptor signaling pathway - Homo sapiens (human)
- IL4: symbol qual_IL4; KEGG hsa:3565; GeneID 3565; OMIM:147780; Ensembl ENSG00000113520; UniProt P05112 IL4; UniProt D4HNR6; UniProt Q5FC01; hgnc HGNC:6014. Original Kegg Entry Description for “IL4, BCGF-1, BCGF1, BSF-1, BSF1, IL-4, MGC79402”: interleukin 4
- IL13: symbol qual_IL13; KEGG hsa:3596; GeneID 3596; OMIM:147683; Ensembl ENSG00000169194; UniProt P35225 IL13; hgnc HGNC:5973. Original Kegg Entry Description for “IL13, ALRH, BHR1, IL-13, MGC116786, MGC116788, MGC116789, P600”: interleukin 13
- Jak-STAT signaling pathway: symbol qual_JakSTAT_signaling_pathway; KEGG hsa04630; GO:0007259. Original Kegg Entry Jak-STAT signaling pathway - Homo sapiens (human)
- MX1: symbol qual_MX1; KEGG hsa:4599; GeneID 4599; OMIM:147150; Ensembl ENSG00000157601; UniProt P20591 MX1; UniProt B3KU10 MX1; UniProt B2RDA5 MX1; hgnc HGNC:7532. Original Kegg Entry Description for “MX1, IFI-78K, IFI78, MX, MxA”: myxovirus (influenza virus) resistance 1, interferon-inducible protein p78 (mouse)
- GNB2L1: symbol qual_GNB2L1; KEGG hsa:10399; GeneID 10399; OMIM:176981; Ensembl ENSG00000204628; UniProt P63244 RACK1; UniProt E9KL35; hgnc HGNC:4399. Original Kegg Entry Description for “GNB2L1, Gnb2-rs1, H12.3, HLC-7, PIG21, RACK1”: guanine nucleotide binding protein (G protein), beta polypeptide 2-like 1
- CBLB: symbol qual_CBLB; KEGG hsa:868; GeneID 868; OMIM:604491; Ensembl ENSG00000114423; UniProt Q13191 CBLB; UniProt A8K9S7 CBLB; UniProt B3KSS7; hgnc HGNC:1542. Original Kegg Entry Description for “CBLB, Cbl-b, DKFZp686J10223, DKFZp779A0729, DKFZp779F1443, FLJ36865, FLJ41152, RNF56”: Cas-Br-M (murine) ecotropic retroviral transforming sequence b
- Ubiquitin mediated proteolysis: symbol qual_Ubiquitin_mediated_proteolysis; KEGG hsa04120; GO:0016567. Original Kegg Entry Ubiquitin mediated proteolysis - Homo sapiens (human)
- EIF2AK: symbol qual_EIF2AK; KEGG hsa:27102; KEGG hsa:440275; KEGG hsa:5610; KEGG hsa:9451; GeneID 27102; GeneID 440275; GeneID 5610; GeneID 9451. Original Kegg Entry Description for “EIF2AK1, HCR, HRI, KIAA1369”: eukaryotic translation initiation factor 2-alpha kinase 1 (EC:2.7.11.1) Description for “EIF2AK4, GCN2, KIAA1338”: eukaryotic translation initiation factor 2 alpha kinase 4 (EC:2.7.11.1) Description for “EIF2AK2, EIF2AK1, MGC126524, PKR, PRKR”: eukaryotic translation initiation factor 2-alpha kinase 2 (EC:2.7.11.1 2.7.10.2) Description for “EIF2AK3, DKFZp781H1925, PEK, PERK, WRS”: eukaryotic translation initiation factor 2-alpha kinase 3 (EC:2.7.11.1)
- EIF2S1: symbol qual_EIF2S1; KEGG hsa:1965; GeneID 1965; OMIM:603907; Ensembl ENSG00000134001; UniProt P05198 EIF2S1; UniProt Q53XC0; hgnc HGNC:3265. Original Kegg Entry Description for “EIF2S1, EIF-2, EIF-2A, EIF-2alpha, EIF2, EIF2A”: eukaryotic translation initiation factor 2, subunit 1 alpha, 35kDa
- CHUK: symbol qual_CHUK; KEGG hsa:1147; GeneID 1147; OMIM:600664; Ensembl ENSG00000213341; UniProt O15111 CHUK; hgnc HGNC:1974; EC 2.7.11.10. Original Kegg Entry Description for “CHUK, IKBKA, IKK-alpha, IKK1, IKKA, NFKBIKA, TCF16”: conserved helix-loop-helix ubiquitous kinase
- FAS: symbol qual_FAS; KEGG hsa:355; GeneID 355; OMIM:134637; Ensembl ENSG00000026103; UniProt P25445 FAS; UniProt Q5T9P3 FAS; hgnc HGNC:11920. Original Kegg Entry Description for “FAS, ALPS1A, APO-1, APT1, CD95, FAS1, FASTM, TNFRSF6”: Fas (TNF receptor superfamily, member 6)
- FASLG: symbol qual_FASLG; KEGG hsa:356; GeneID 356; OMIM:134638; Ensembl ENSG00000117560; UniProt P48023 FASLG; UniProt Q53ZZ1; hgnc HGNC:11936. Original Kegg Entry Description for “FASLG, APT1LG1, CD178, CD95-L, CD95L, FASL, TNFSF6”: Fas ligand (TNF superfamily, member 6)
- TNFSF10: symbol qual_TNFSF10; KEGG hsa:8743; GeneID 8743; OMIM:603598; Ensembl ENSG00000121858; UniProt P50591 TNFSF10; UniProt A1Y9B3 TNFSF10; UniProt Q6IBA9; hgnc HGNC:11925. Original Kegg Entry Description for “TNFSF10, APO2L, Apo-2L, CD253, TL2, TRAIL”: tumor necrosis factor (ligand) superfamily, member 10
- TNFRSF10: symbol qual_TNFRSF10; KEGG hsa:8793; KEGG hsa:8794; KEGG hsa:8795; KEGG hsa:8797; GeneID 8793; GeneID 8794; GeneID 8795; GeneID 8797. Original Kegg Entry Description for “TNFRSF10D, CD264, DCR2, TRAIL-R4, TRAILR4, TRUNDD”: tumor necrosis factor receptor superfamily, member 10d, decoy with truncated death domain Description for “TNFRSF10C, CD263, DCR1, DCR1-TNFR, LIT, MGC149501, MGC149502, TRAIL-R3, TRAILR3, TRID”: tumor necrosis factor receptor superfamily, member 10c, decoy without an intracellular domain Description for “TNFRSF10B, CD262, DR5, KILLER, KILLER/DR5, TRAIL-R2, TRAILR2, TRICK2, TRICK2A, TRICK2B, TRICKB, ZTNFR9”: tumor necrosis factor receptor superfamily, member 10b Description for “TNFRSF10A, APO2, CD261, DR4,
- Apoptosis: symbol qual_Apoptosis; KEGG hsa04210; GO:0006915. Original Kegg Entry Apoptosis - Homo sapiens (human)
- TRAF6: symbol qual_TRAF6; KEGG hsa:7189; GeneID 7189; OMIM:602355; Ensembl ENSG00000175104; UniProt Q9Y4K3 TRAF6; hgnc HGNC:12036. Original Kegg Entry Description for “TRAF6, MGC:3310, RNF85”: TNF receptor-associated factor 6
- TNFAIP3: symbol qual_TNFAIP3; KEGG hsa:7128; GeneID 7128; OMIM:191163; Ensembl ENSG00000118503; UniProt P21580 TNFAIP3; hgnc HGNC:11896; EC 3.-.-.-. Original Kegg Entry Description for “TNFAIP3, A20, MGC104522, MGC138687, MGC138688, OTUD7C, TNFA1P2”: tumor necrosis factor, alpha-induced protein 3
- FCGR2B: symbol qual_FCGR2B; KEGG hsa:2213; GeneID 2213; OMIM:604590; Ensembl ENSG00000072694; UniProt P31994 FCGR2B; hgnc HGNC:3618. Original Kegg Entry Description for “FCGR2B, CD32, CD32B, FCG2, FCGR2, IGFR2”: Fc fragment of IgG, low affinity IIb, receptor (CD32)
- B cell receptor signaling pathway: symbol qual_B_cell_receptor_signaling_pathway; KEGG hsa04662; GO:0050853. Original Kegg Entry B cell receptor signaling pathway - Homo sapiens (human)
- CSNK2: symbol qual_CSNK2; KEGG hsa:1457; KEGG hsa:1459; KEGG hsa:1460; GeneID 1457; GeneID 1459; GeneID 1460; OMIM:115440; OMIM:115442. Original Kegg Entry Description for “CSNK2A1, CK2A1, CKII”: casein kinase 2, alpha 1 polypeptide (EC:2.7.11.1) Description for “CSNK2A2, CK2A2, CSNK2A1, FLJ43934”: casein kinase 2, alpha prime polypeptide (EC:2.7.11.1) Description for “CSNK2B, CK2B, CK2N, CSK2B, G5A, MGC138222, MGC138224”: casein kinase 2, beta polypeptide (EC:2.7.11.1)
- RCHY1: symbol qual_RCHY1; KEGG hsa:25898; GeneID 25898; OMIM:607680; Ensembl ENSG00000163743; UniProt Q96PM5 RCHY1; UniProt C7E542 RCHY1; hgnc HGNC:17479; EC 6.3.2.19. Original Kegg Entry Description for “RCHY1, ARNIP, CHIMP, DKFZp586C1620, PIRH2, PRO1996, RNF199, ZNF363, hARNIP”: ring finger and CHY zinc finger domain containing 1
- TP53: symbol qual_TP53; KEGG hsa:7157; GeneID 7157; OMIM:191170; Ensembl ENSG00000141510; UniProt P04637 TP53; UniProt Q53GA5; hgnc HGNC:11998. Original Kegg Entry Description for “TP53, FLJ92943, LFS1, P53, TRP53”: tumor protein p53
- TP73: symbol qual_TP73; KEGG hsa:7161; GeneID 7161; OMIM:601990; Ensembl ENSG00000078900; UniProt O15350 TP73; UniProt C9J521 TP73; UniProt B7Z7J4 TP73; hgnc HGNC:12003. Original Kegg Entry Description for “TP73, P73”: tumor protein p73
- BBC3: symbol qual_BBC3; KEGG hsa:27113; GeneID 27113; OMIM:605854; Ensembl ENSG00000105327; UniProt Q9BXH1 BBC3; UniProt E9PAW3; UniProt Q96PG8 BBC3; hgnc HGNC:17868. Original Kegg Entry Description for “BBC3, FLJ42994, JFY-1, JFY1, PUMA”: BCL2 binding component 3
- RAB9: symbol qual_RAB9; KEGG hsa:51209; KEGG hsa:9367; GeneID 51209; GeneID 9367; OMIM:300285; OMIM:300284; Ensembl ENSG00000123570; Ensembl ENSG00000123595. Original Kegg Entry Description for “RAB9B, RAB9L, Rab-9L”: RAB9B, member RAS oncogene family Description for “RAB9A, RAB9”: RAB9A, member RAS oncogene family
- CCN: symbol qual_CCN; KEGG hsa:595; KEGG hsa:894; KEGG hsa:896; KEGG hsa:898; KEGG hsa:9134; GeneID 595; GeneID 894; GeneID 896. Original Kegg Entry Description for “CCND1, BCL1, D11S287E, PRAD1, U21B31”: cyclin D1 Description for “CCND2, KIAK0002, MGC102758”: cyclin D2 Description for “CCND3”: cyclin D3 Description for “CCNE1, CCNE”: cyclin E1 Description for “CCNE2, CYCE2”: cyclin E2
- CDK: symbol qual_CDK; KEGG hsa:1017; KEGG hsa:1019; KEGG hsa:1021; GeneID 1017; GeneID 1019; GeneID 1021; OMIM:116953; OMIM:123829. Original Kegg Entry Description for “CDK2, p33(CDK2)”: cyclin-dependent kinase 2 (EC:2.7.11.22) Description for “CDK4, CMM3, MGC14458, PSK-J3”: cyclin-dependent kinase 4 Description for “CDK6, MGC59692, PLSTIRE”: cyclin-dependent kinase 6 (EC:2.7.11.22)
- CDKN1B: symbol qual_CDKN1B; KEGG hsa:1027; GeneID 1027; OMIM:600778; Ensembl ENSG00000111276; UniProt P46527 CDKN1B; UniProt Q6I9V6; hgnc HGNC:1785. Original Kegg Entry Description for “CDKN1B, CDKN4, KIP1, MEN1B, MEN4, P27KIP1”: cyclin-dependent kinase inhibitor 1B (p27, Kip1)
- Cell cycle: symbol qual_Cell_cycle; KEGG hsa04110; GO:0000278. Original Kegg Entry Cell cycle - Homo sapiens (human)
- p53 signaling pathway: symbol qual_p53_signaling_pathway; KEGG hsa04115. Original Kegg Entry p53 signaling pathway - Homo sapiens (human)
- Phosphatidylinositol-3,4,5-trisphosphate: symbol qual_Phosphatidylinositol345trisphosphate; KEGG C05981; CHEBI:16618. Original Kegg Entry 1,2-Diacyl-sn-glycero-3-phospho-(1'-myo-inositol-3',4',5'-bisphosphate) All given names: Phosphatidylinositol-3,4,5-trisphosphate 1-Phosphatidyl-1D-myo-inositol 3,4,5-trisphosphate 1,2-Diacyl-sn-glycero-3-phospho-(1'-myo-inositol-3',4',5'-bisphosphate) Formula: C11H20O22P4R2
- GSK3B: symbol qual_GSK3B; KEGG hsa:2932; GeneID 2932; OMIM:605004; Ensembl ENSG00000082701; UniProt P49841 GSK3B; UniProt Q6FI27; hgnc HGNC:4617; EC 2.7.11.26. Original Kegg Entry Description for “GSK3B”: glycogen synthase kinase 3 beta
- ADAR: symbol qual_ADAR; KEGG hsa:103; GeneID 103; OMIM:146920; Ensembl ENSG00000160710; UniProt P55265 ADAR; hgnc HGNC:225; EC 3.5.4.-. Original Kegg Entry Description for “ADAR, ADAR1, DRADA, DSH, DSRAD, G1P1, IFI-4, IFI4, K88DSRBP, P136”: adenosine deaminase, RNA-specific
- MAP3K7: symbol qual_MAP3K7; KEGG hsa:6885; GeneID 6885; OMIM:602614; Ensembl ENSG00000135341; UniProt O43318 MAP3K7; hgnc HGNC:6859; EC 2.7.11.25. Original Kegg Entry Description for “MAP3K7, MEKK7, TAK1, TGF1a”: mitogen-activated protein kinase kinase kinase 7 (EC:2.7.11.25)
- TAB2: symbol qual_TAB2; KEGG hsa:23118; GeneID 23118; OMIM:605101; Ensembl ENSG00000055208; UniProt Q9NYJ8 TAB2; UniProt B4DIR9; hgnc HGNC:17075. Original Kegg Entry Description for “TAB2, CHTD2, FLJ21885, KIAA0733, MAP3K7IP2”: TGF-beta activated kinase 1/MAP3K7 binding protein 2
- IKBKE: symbol qual_IKBKE; KEGG hsa:9641; GeneID 9641; OMIM:605048; Ensembl ENSG00000143466; UniProt Q14164 IKBKE; UniProt Q3B754 IKBKE; hgnc HGNC:14552; EC 2.7.11.10. Original Kegg Entry Description for “IKBKE, IKK-E, IKK-i, IKKE, IKKI, KIAA0151, MGC125294, MGC125295, MGC125297”: inhibitor of kappa light polypeptide gene enhancer in B-cells, kinase epsilon (EC:2.7.11.10)
- TBK1: symbol qual_TBK1; KEGG hsa:29110; GeneID 29110; OMIM:604834; Ensembl ENSG00000183735; UniProt Q9UHD2 TBK1; hgnc HGNC:11584; EC 2.7.11.10; EC 2.7.11.1. Original Kegg Entry Description for “TBK1, FLJ11330, NAK, T2K”: TANK-binding kinase 1 (EC:2.7.11.1)
- undefined: symbol qual_undefined; KEGG hsa:9641; KEGG hsa:29110. Original Kegg Entry This species is a group, consisting of 2 components: IKBKE TBK1

Logical rules
- SH2D1A: 
   inputs: SLAMF1 (regulates)
- FYN: 
   inputs: SH2D1A (regulates)
- SLAMF1: 
   inputs: FYN (activates)
- DOK1: 
   inputs: SLAMF1 (regulates)
- PRKCQ: 
   inputs: DOK1 (activates)
- PIK3: 
   inputs: CD3 (activates)
- PIK3: 
   inputs: CD28 (activates)
- PIK3: 
   inputs: IL2R (activates)
- AKT: 
   inputs: PIK3 (activates)
- GSK3B: 
   inputs: AKT (inhibits)
- IL2R: 
   inputs: IL2 (activates)
- JAK (qual_JAK_1): 
   inputs: IL2R (regulates)
- STAT (qual_STAT_1): 
   inputs: JAK (qual_JAK_1) (activates)
- MAVS: 
   inputs: DDX58 (activates)
- MAVS: 
   inputs: IFIH1 (activates)
- undefined: 
   inputs: MAVS (activates)
- IRF3: 
   inputs: undefined (activates)
- IRF7: 
   inputs: CHUK (activates)
- MYD88: 
   inputs: TLR (qual_TLR) (activates)
- IRAK: 
   inputs: MYD88 (activates)
- IRF7: 
   inputs: IRAK (activates)
- IRF7: 
   inputs: MAVS (activates)
- RELA: 
   inputs: MAVS (activates)
- MYD88: 
   inputs: TLR (qual_TLR_1) (activates)
- IRAK: 
   inputs: MYD88 (activates)
- TRAF6: 
   inputs: IRAK (activates)
- undefined: 
   inputs: TRAF6 (activates)
- NFKBI: 
   inputs: undefined (activates)
- RELA: 
   inputs: NFKBI (regulates)
- IL12: 
   inputs: FCGR2B (inhibits)
- IFNAR: 
   inputs: IFN (activates)
- GNB2L1: 
   inputs: IFNAR (regulates)
- STAT (qual_STAT): 
   inputs: GNB2L1 (regulates)
- TYK2: 
   inputs: IFNAR (regulates)
- STAT (qual_STAT): 
   inputs: TYK2 (activates)
- IRF9: 
   inputs: STAT (qual_STAT) (regulates)
- IFNGR: 
   inputs: IFNG (activates)
- JAK (qual_JAK): 
   inputs: IFNGR (regulates)
- STAT1: 
   inputs: JAK (qual_JAK) (activates)
- IRF9: 
   inputs: STAT1 (regulates)
- CDKN1B: 
   inputs: CCN (inhibits)
- FAS: 
   inputs: FASLG (activates)
- TNFRSF10: 
   inputs: TNFSF10 (activates)
- EIF2S1: 
   inputs: EIF2AK (activates)
- TP53: 
   inputs: RCHY1 (inhibits)
- PIK3: 
   inputs: CBLB (inhibits)
- TRAF6: 
   inputs: TNFAIP3 (inhibits)

This is Measles (SBML model, repository biomodels-net/path2models).

Organism: Homo sapiens
Annotated as: KEGG hsa05162

Model of “Measles” in “Homo sapiens (human)”
Measles virus (MV) is highly contagious virus that leads infant death worldwide. Humans are the unique natural reservoir for this virus. It causes severe immunosuppression favouring secondary bacterial infections. Several MV proteins have been suggested to disturb host immunity. After infection of host lymphoid cells via SLAM, MV inhibits cytokine response by direct interference with host signaling systems. Three proteins (P, V, and C) associate with Jak/STAT proteins in interferon-triggered pathway and other important proteins related to apoptosis. Interaction between MV and host brings about the shift towards a Th2 response by decreasing IL-12 production and induces lymphopenia by suppressing cell proliferation.
Original Entry
KGML comment: “Creation date: Apr 6, 2011 11:50:43 +0900 (GMT+09:00)”
KGML version was: 0.71 (part 2 of 2)